RHEA:38287: succinyl-CoA--L-malate CoA-transferase

Enzyme classification: EC 2.8.3.22, succinyl-CoA--L-malate CoA-transferase
Equation: (3S)-citramalate + succinyl-CoA = (3S)-citramalyl-CoA + succinate
Left side:
- (3S)-citramalate [L-citramalate(2−)]: CHEBI:30936; formula C5H6O5, charge -2; SMILES C[C@](O)(CC(=O)[O-])C(=O)[O-]
- succinyl-CoA [succinyl-CoA(5−)]: CHEBI:57292; formula C25H35N7O19P3S, charge -5; SMILES CC(C)(COP(=O)([O-])OP(=O)([O-])OC[C@H]1O[C@@H](n2cnc3c(N)ncnc32)[C@H](O)[C@@H]1OP(=O)([O-])[O-])[C@@H](O)C(=O)NCCC(=O)NCCSC(=O)CCC(=O)[O-]
Right side:
- (3S)-citramalyl-CoA [(3S)-citramalyl-CoA(5−)]: CHEBI:58668; formula C26H37N7O20P3S, charge -5; SMILES CC(C)(COP(=O)([O-])OP(=O)([O-])OC[C@H]1O[C@@H](n2cnc3c(N)ncnc32)[C@H](O)[C@@H]1OP(=O)([O-])[O-])[C@@H](O)C(=O)NCCC(=O)NCCSC(=O)C[C@](C)(O)C(=O)[O-]
- succinate [succinate(2−)]: CHEBI:30031; formula C4H4O4, charge -2; SMILES O=C([O-])CCC(=O)[O-]
Reaction SMILES (left to right): C[C@](O)(CC(=O)[O-])C(=O)[O-].CC(C)(COP(=O)([O-])OP(=O)([O-])OC[C@H]1O[C@@H](N2C=NC3=C2N=CN=C3N)[C@H](O)[C@@H]1OP(=O)([O-])[O-])[C@@H](O)C(=O)NCCC(=O)NCCSC(=O)CCC(=O)[O-]>>CC(C)(COP(=O)([O-])OP(=O)([O-])OC[C@H]1O[C@@H](N2C=NC3=C2N=CN=C3N)[C@H](O)[C@@H]1OP(=O)([O-])[O-])[C@@H](O)C(=O)NCCC(=O)NCCSC(=O)C[C@](C)(O)C(=O)[O-].O=C([O-])CCC(=O)[O-]
Status: approved, chemically balanced.
Gene Ontology function: GO:0047370 succinate-citramalate CoA-transferase activity
Cross-references: MetaCyc 2.8.3.7-RXN; KEGG R03154

Enzymes curated in Swiss-Prot (4 proteins, 2 organisms):
- Chloroflexus aurantiacus: smtB, Succinyl-CoA--L-malate CoA-transferase beta subunit (Q1KLK0; experimental; PMID:16547052); smtA, Succinyl-CoA--L-malate CoA-transferase alpha subunit (Q1KLK1; experimental; PMID:16547052)
- Chloroflexus aurantiacus (strain ATCC 29366 / DSM 635 / J-10-fl): smtB, Succinyl-CoA--L-malate CoA-transferase beta subunit (A9WC39); smtA, Succinyl-CoA--L-malate CoA-transferase alpha subunit (A9WC40)

Literature: PMID:16547052
